RGP1
Saccharomyces cerevisiae S288C, Gene Ontology annotations (SGD)

Regulator gene: S000002544, Rgp1p

Targets (1):
- YPT6 (S000004252), Rab family GTPase YPT6: target of guanyl-nucleotide exchange factor activity, physical interaction, PMID 10990452
